# Sensor protein phoQ (phoQ, PA1180)

Organism: Pseudomonas aeruginosa PAO1
Location: Cell inner membrane; Multi-pass membrane protein
General function: Involved in ATP binding
Specific function: Member of the two-component regulatory system phoQ/phoP involved in adaptation to low Mg(2+) environments and the control of acid resistance genes. In presence of low periplasmic Mg(2+) concentrations, phoQ functions as a membrane-associated protein kinase that undergoes autophosphorylation and subsequently transfers the phosphate to phoP, which results in the expression of phoP-activated genes (PAG) and repression of phoP-repressed genes (PRG). In presence of high periplasmic Mg(2+) concentrations, acts as a protein phosphatase that dephosphorylates phospho-phoP, which results in the repression of phoP-activated genes and may lead to expression of some phoP- repressed genes. Mediates magnesium influx to the cytosol by activation of mgtA. Promotes expression of the two- component regulatory system rstA/rstB and transcription of the hemL, mgrB, nagA, slyB, vboR and yrbL genes

## Reactions
Adenosine triphosphate + protein L-histidine => ADP + protein N-phospho-L-histidine

## Metabolites
Adenosine triphosphate; ADP

## Gene Ontology
Component: cell part; integral to membrane; intrinsic to membrane; membrane; membrane part
Function: adenyl nucleotide binding; adenyl ribonucleotide binding; ATP binding; binding; catalytic activity; cation binding; ion binding; kinase activity; metal ion binding; molecular transducer activity; nucleoside binding; protein histidine kinase activity; protein kinase activity; purine nucleoside binding; signal transducer activity; transferase activity; transferase activity, transferring phosphorus-containing groups; two-component sensor activity
Process: biological regulation; cellular metabolic process; metabolic process; peptidyl-histidine phosphorylation; phosphate metabolic process; phosphorus metabolic process; phosphorylation; protein amino acid phosphorylation; regulation of biological process; regulation of cellular process; signal transduction; signal transmission; signaling process; two-component signal transduction system (phosphorelay)